Ligand: compound 7 [PMID: 22464456]
Type: synthetic organic

Targets:
- IL2 inducible T cell kinase [ITK] (inhibitor, inhibition; pIC50 9.5; human; PMID 22464456)
- LCK proto-oncogene, Src family tyrosine kinase [LCK] (inhibitor, inhibition; pIC50 7.4; human; PMID 22464456)
- spleen associated tyrosine kinase [SYK] (inhibitor, inhibition; pIC50 6.4; human; PMID 22464456)
- TXK tyrosine kinase [TXK] (inhibitor, inhibition; pIC50 7.1; human; PMID 22464456)